Target: PPIH
Organism: Homo sapiens
Identifier: O43447
Protein name: Peptidyl-prolyl cis-trans isomerase H

Regulation collected from pathway and interaction resources:
AR (Androgen receptor) regulates transcription of PPIH [HTRIdb; PMID 20610535]
Binding partners, no direction known: N4BP2L2 [HuRI, IntAct; PMID 25416956, 32296183]; PRPF18 [HPRD, HuRI; PMID 11823439]; PRPF4 [HINT, HPRD, IntAct, Lit-BM-17, MPPI, SPIKE; PMID 12875835, 12907720, 16723661, 19615732, 28781166, 29997244, 30315277, 33961781, 38658629, 38778104, 9570313, 22365833, 16189514]; XIAP [HuRI, IntAct; PMID 27107012, 32296183]

Intercellular roles and location: intracellular